# V-ATPase V0D/AC39 subunit
Organism: Homo sapiens
Source: UniProt family, family

Members (2):
1. ATP6V0D1, ATP6V0D2